# ERBB3
Type: protein
Organism: Homo sapiens
Identifier: P21860
Protein name: Receptor tyrosine-protein kinase erbB-3

Targets:
ERBB3 up-regulates GRB2 by binding. PMID 14967450, PMID 16729043
ERBB3 up-regulates PI3K (complex) by binding. PMID 16729043
ERBB3 up-regulates PIK3CA by binding. PMID 16729043
ERBB3 up-regulates PIK3CB by binding. PMID 16729043
ERBB3 up-regulates PIK3CD by binding. PMID 16729043
ERBB3 up-regulates PIK3CG by binding. PMID 16729043
ERBB3 increases the expression of AR by transcriptional regulation (indirect). PMID 15542423